Adenosylcobalamin biosynthesis in Psychrobacter cryohalolentis (strain ATCC BAA-1226 / DSM 17306 / VKM B-2378 / K5)

Class: Cofactor biosynthesis

Sub-pathway: precorrin-2 from uroporphyrinogen III
Step 1 of 1: Siroheme synthase, gene cysG (Pcryo_1397), UniProt Q1QAX7, EC 2.1.1.107, 1.3.1.76, 4.99.1.4
  uroporphyrinogen III + 2 S-adenosyl-L-methionine = precorrin-2 + 2 S-adenosyl-L-homocysteine + H(+) [RHEA:32459]
  precorrin-2 + NAD(+) = sirohydrochlorin + NADH + 2 H(+) [RHEA:15613]
  siroheme + 2 H(+) = sirohydrochlorin + Fe(2+) [RHEA:24360]
  Function: Multifunctional enzyme that catalyzes the SAM-dependent methylations of uroporphyrinogen III at position C-2 and C-7 to form precorrin-2 via precorrin-1. Then it catalyzes the NAD-dependent ring dehydrogenation of precorrin-2 to yield sirohydrochlorin. Finally, it catalyzes the ferrochelation of sirohydrochlorin to yield siroheme.
  Evidence for the pathway: by sequence model

Sub-pathway: sirohydrochlorin from precorrin-2
Step 1 of 1: Siroheme synthase, gene cysG (Pcryo_1397), UniProt Q1QAX7, EC 2.1.1.107, 1.3.1.76, 4.99.1.4
  uroporphyrinogen III + 2 S-adenosyl-L-methionine = precorrin-2 + 2 S-adenosyl-L-homocysteine + H(+) [RHEA:32459]
  precorrin-2 + NAD(+) = sirohydrochlorin + NADH + 2 H(+) [RHEA:15613]
  siroheme + 2 H(+) = sirohydrochlorin + Fe(2+) [RHEA:24360]
  Function: Multifunctional enzyme that catalyzes the SAM-dependent methylations of uroporphyrinogen III at position C-2 and C-7 to form precorrin-2 via precorrin-1. Then it catalyzes the NAD-dependent ring dehydrogenation of precorrin-2 to yield sirohydrochlorin. Finally, it catalyzes the ferrochelation of sirohydrochlorin to yield siroheme.
  Evidence for the pathway: by sequence model
